MNXR187730: reaction in the MetaNetX namespace

Reaction: diphosphate (MNXM11) + H(+) (MNXM1) + dehydroalanine residue (MNXM727952) + AMP (MNXM728294) + pyridinium-3,5-bisthiocarboxylate mononucleotide (MNXM745232) = ATP (MNXM3) + an [L-cysteine desulfurase] (MNXM6308) + pyridinium-3-carboxylate-5-thiocarboxylate mononucleotide (MNXM745495)
Mass and charge balanced.
Compounds:
- diphosphate (MNXM11; chebi:33019), HO7P2, charge -3, SMILES [H]OP(=O)([O-])OP(=O)([O-])[O-]
- H(+) (MNXM1; mnx:PROTON), H, charge 1, SMILES [H+]
- dehydroalanine residue (MNXM727952; chebi:90873), C3H3NO*2, charge 0, SMILES [*]NC(=C)C([*])=O
- AMP (MNXM728294; chebi:456215), C10H12N5O7P, charge -2, SMILES NC1=NC=NC2=C1N=CN2[C@@H]1O[C@H](COP(=O)([O-])[O-])[C@@H](O)[C@H]1O
- pyridinium-3,5-bisthiocarboxylate mononucleotide (MNXM745232; chebi:137372), C12H11NO9PS2, charge -3, SMILES O=C([S-])C1=CC(C(=O)[S-])=C[N+]([C@@H]2O[C@H](COP(=O)([O-])[O-])[C@@H](O)[C@H]2O)=C1
- ATP (MNXM3; chebi:30616), C10H12N5O13P3, charge -4, SMILES NC1=NC=NC2=C1N=CN2[C@@H]1O[C@H](COP(=O)([O-])OP(=O)([O-])OP(=O)([O-])[O-])[C@@H](O)[C@H]1O
- an [L-cysteine desulfurase] (MNXM6308; metacycM:L-Cysteine-Desulfurases), C3H5NOS*2, charge 0, SMILES [*]N[C@@H](CS)C([*])=O
- pyridinium-3-carboxylate-5-thiocarboxylate mononucleotide (MNXM745495; chebi:138330), C12H11NO10PS, charge -3, SMILES O=C([O-])C1=C[N+]([C@@H]2O[C@H](COP(=O)([O-])[O-])[C@@H](O)[C@H]2O)=CC(C(=O)[S-])=C1

The same reaction in each source database:
- ModelSEED rxn47946: ATP + L-Cysteine-Desulfurases + PCTMN = PPi + AMP + 3 H+ + Thyroglobulin-aminoacrylates + P2TMN
